Caption: MVA Pathway in Plant Cells and Putative Roles for HMGR in Nodulation.(A) The steps of the cytoplasmic isoprenoid synthesis with indication of the relevant intermediates and important end products (in italics and underlined). The enzymatic reaction catalyzed by HMGR (boxed) is shown as well as inhibition of HMGR by lovastatin.(B) Model for potential implications of HMGR1 via NORK in nodule development. See text for details.
Paper: 3-Hydroxy-3-Methylglutaryl Coenzyme A Reductase1 Interacts with NORK and Is Crucial for Nodulation in Medicago truncatula. Zoltán Kevei, et al. Plant Cell. 2007 Dec;19(12):3974-3989. PMC2217646, F7
Pathway figure: MVA Pathway in Plant Cells and Putative Roles for HMGR in Nodulation.(A) The steps of the cytoplasmic isoprenoid synthesis with indication of the relevant intermediates and important end products (in italics and underlined)
